# SCPEP1
Organism: Homo sapiens

Complexes listed under this subunit:
HT_DM_Cluster95: CYP4F2, CYP4F8, CYP4F3, CYP4F22, SPOCD1, SLC46A3, PHF3, SLC46A1, DIDO1, SLC46A2, SCPEP1, CYP4F11, CYP4F12 [Compleat; PMID 22036573]